Organism: Prochlorococcus marinus (strain MIT 9303)

Member: tRNA (guanine-N(7)-)-methyltransferase, gene trmB (P9303_24391), UniProt A2CCG0, EC 2.1.1.33
  guanosine(46) in tRNA + S-adenosyl-L-methionine = N(7)-methylguanosine(46) in tRNA + S-adenosyl-L-homocysteine [RHEA:42708]
  Function: Catalyzes the formation of N(7)-methylguanine at position 46 (m7G46) in tRNA.
  Evidence for the pathway: by sequence model

Pathway: N(7)-methylguanine-tRNA biosynthesis (trna modification) in Prochlorococcus marinus (strain MIT 9303).
